Organism: Homo sapiens
Source: CORUM
Cell line: HeLa cells
Purification: coimmunoprecipitation
Reference: PMID 15383281

Subunits (1):
- CALR (calreticulin): Calreticulin; 2 copies

Complex: Calreticulin homodimer
Calreticulin is an endoplasmic reticulum (ER)-resident chaperone that is upregulated in response to various types of ER stress. In cells, calreticulin binds to deglycosylated major histocompatibility complex class I heavy chains when significant levels of calreticulin oligomerization intermediates are induced. Disulfide-linked dimers of calreticulin were observed in HeLa cells. The protein complex consists of several identical subunits (oligomerization).
Functions: response to stress; response to heat; protein homodimerization activity
